Target: MEAF6
Organism: Homo sapiens
Identifier: Q9HAF1
Protein name: Chromatin modification-related protein MEAF6

Regulation collected from pathway and interaction resources:
BRPF1 (Peregrin) regulates transcription of MEAF6 [TRRUST; PMID 18794358]
Binding partners, no direction known: CCDC85B [HPRD, SPIKE; PMID 16189514]; FXR2 [HPRD, IntAct, SPIKE; PMID 16189514, 19060904]; L3MBTL2 [HINT, HPRD, HuRI, IntAct; PMID 33961781, 16189514, 32296183]; MRGBP [HINT, HPRD; PMID 12963728, 15647280, 16230350, 33961781]; PLEKHF2 [IntAct, SPIKE; PMID 19060904, 25416956]

Intercellular roles and location: intracellular